A biochemical reaction

Equation:
3-(2'-Methylthio)ethylmalic acid + NAD+ <=> 2-Oxo-5-methylthiopentanoic acid + CO2 + NADH + H+

Compounds:
NAD+ (C00003, C21H28N7O14P2)
NADH (C00004, C21H29N7O14P2)
CO2 (C00011, CO2)
H+ (C00080, H)
2-Oxo-5-methylthiopentanoic acid (C17211, C6H10O3S)
3-(2'-Methylthio)ethylmalic acid (C17212, C7H12O5S)

Substrate-product pairs:
2-Oxo-5-methylthiopentanoic acid / 3-(2'-Methylthio)ethylmalic acid (RC00114)

Pathways:
Glucosinolate biosynthesis (map00966)
Biosynthesis of secondary metabolites (map01110)
2-Oxocarboxylic acid metabolism (map01210)

The reaction described above: 3-(2'-methylthio)ethylmalate:NAD+ oxidoreductase (decarboxylating)
KEGG reaction R08621

Enzymes:
(EC 1.1.1.-)

Orthologs:
3-isopropylmalate/methylthioalkylmalate dehydrogenase (MAM-D, IMDH3, K21360): Arabidopsis IMD1

Comment:
two-step reaction (similar to R10052, R04426+R01652)
